PXL1 (SGD:S000001798)
GO-CAM causal activity model. Organism: Saccharomyces cerevisiae S288C.

Annotated activities:
- PXL1 has Rho GDP-dissociation inhibitor activity [PMID 15215315]
- PXL1 acts in regulation of Rho protein signal transduction [PMID 15215315]
- PXL1 acts in maintenance of cell polarity [PMID 14767053]
- PXL1 has zinc ion binding [PMID 30358795]
Other statements:
- PXL1 (located in cellular bud neck) [PMID 14767053]
- PXL1 (located in cellular bud tip) [PMID 22842922]
- PXL1 (located in cellular bud) [PMID 14562095]
- PXL1 (located in cytoplasm) [PMID 14562095]
- PXL1 (located in incipient cellular bud site) [PMID 14767053]
- PXL1 (located in mating projection tip) [PMID 14767053]
- PXL1 (located in site of polarized growth) [PMID 23613772]